Pathway figure: Canonical WNT signalling regulates mesenchymal stem cell fate
Paper: Adipogenesis and WNT signalling. Constantinos Christodoulides, et al. Trends Endocrinol Metab. ;20(1):16-24. PMC4304002, F2

Caption: Canonical WNT signalling regulates mesenchymal stem cell fate. Activation of WNT/β-catenin signalling promotes differentiation of mesenchymal precursor cells into myocytes and osteocytes while suppressing commitment to the adipocytic lineage and terminal differentiation. WNT signalling restrains adipocyte differentiation by inhibiting the expression of PPARG and CEBPA, the central regulators of adipogenesis. These transcription factors are induced directly by CEBPB and CEBPD in response to adipogenic stimuli, which also serve to switch off the canonical WNT pathway. PPARG and CEBPA subsequently feed back to induce their own expression, in addition to activating many downstream target genes whose expression defines the adipocyte.
